Organism: Oryza sativa

Steps (the source gives no order):

1. 1-kestotriose+H2O->D-fructose+sucrose
1-kestotriose is converted to sucrose by enzymatic activity of beta-fructofuranosidase.
Equation: 1-kestotriose + H2O → Fru + Suc
Compartment: cytosol
Catalysed by: beta-fructofuranosidase, fructan beta-fructosidase activity (EC 3.2.1.80)
Where:
  1-kestotriose = 1-kestose
  Fru = D-fructose
  Suc = sucrose
  beta-fructofuranosidase = any of Beta-fructofuranosidase (LOC_Os01g73580.1) (CIN4), Beta-fructofuranosidase (LOC_Os09g08072.1) (CIN7)

2. 6G,6-kestotetraose+H2O->D-fructose+6G-kestotriose
6G,6-kestotetraose is converted to 6g-kestotriose by enzymatic activity of an unknown gene product.
Equation: 6G,6-kestotetraose + H2O → 6G-kestotriose + Fru
Compartment: cytosol

Participating genes (2): CIN4, CIN7

These steps make up the pathway: Fructan degradation
Plant Reactome R-OSA-1119626; GO: fructan catabolic process (GO:0010147)

Parent pathway: Carbohydrate metabolism

fructan degradation
Developed by Gramene.org